Curated chemical-gene interactions, Comparative Toxicogenomics Database
Organism: Chlorocebus aethiops

Effects on cell and tissue processes:
- the compound results in decreased viral entry into host cell, in Vero Cells (PMID 15885816)

Compound: lycorine (MeSH C015330)
